sanguinarine and macarpine biosynthesis (MetaCyc pathway; reactions matched in BKMS-react)

- 10-hydroxydihydrosanguinarine 10-O-methyltransferase (EC 2.1.1.119): S-adenosyl-L-methionine + 10-hydroxydihydrosanguinarine = S-adenosyl-L-homocysteine + dihydrochelirubine
   note: natural substrates
   ids: KEGG R04707; MetaCyc 2.1.1.119-RXN; BRENDA BR1440
- 12-hydroxydihydrochelirubine 12-O-methyltransferase (EC 2.1.1.120): S-adenosyl-L-methionine + 12-hydroxydihydrochelirubine = S-adenosyl-L-homocysteine + dihydromacarpine
   note: natural substrates
   ids: KEGG R04705; MetaCyc 2.1.1.120-RXN; BRENDA BR1442
- (S)-tetrahydroprotoberberine N-methyltransferase (EC 2.1.1.122): Stylopine + S-Adenosyl-L-methionine <=> (S)-cis-N-Methylstylopine + S-Adenosyl-L-homocysteine
   note: natural substrates
   ids: KEGG R04691; MetaCyc RXN-8179
- reticuline oxidase (EC 1.21.3.3): (S)-reticuline + O2 = (S)-scoulerine + H2O2
   note: natural substrates
   ids: KEGG R03831; MetaCyc RETICULINE-OXIDASE-RXN; BRENDA BR36965
- (S)-stylopine synthase (EC 1.14.19.64): (S)-cheilanthifoline + dioxygen + reduced [NADPH-hemoprotein reductase] = (S)-stylopine + H2O + oxidized [NADPH-hemoprotein reductase]
   note: natural substrates, generic, protein
   ids: MetaCyc 1.1.3.32-RXN
- protopine 6-monooxygenase (EC 1.14.14.98): protopine + dioxygen + reduced [NADPH-hemoprotein reductase] = 6-hydroxyprotopine + H2O + oxidized [NADPH-hemoprotein reductase]
   note: natural substrates, generic, protein
   ids: MetaCyc 1.14.13.55-RXN
- dihydrosanguinarine 10-monooxygenase (EC 1.14.14.100): dihydrosanguinarine + dioxygen + reduced [NADPH-hemoprotein reductase] = 10-hydroxydihydrosanguinarine + H2O + oxidized [NADPH-hemoprotein reductase]
   note: natural substrates, generic, protein
   ids: MetaCyc 1.14.13.56-RXN
- dihydrochelirubine 12-monooxygenase (EC 1.14.14.101): dihydrochelirubine + dioxygen + reduced [NADPH-hemoprotein reductase] = 12-hydroxydihydrochelirubine + H2O + oxidized [NADPH-hemoprotein reductase]
   note: natural substrates, generic, protein
   ids: MetaCyc 1.14.13.57-RXN
- (S)-cheilanthifoline synthase (EC 1.14.19.65): (S)-scoulerine + dioxygen + reduced [NADPH-hemoprotein reductase] = (S)-cheilanthifoline + H2O + oxidized [NADPH-hemoprotein reductase]
   note: natural substrates, generic, protein
   ids: MetaCyc 1.14.21.2-RXN
- (S)-nandinine synthase (EC 1.14.19.73): (S)-scoulerine + reduced [NADPH-hemoprotein reductase] + dioxygen = (S)-nandinine + oxidized [NADPH-hemoprotein reductase] + H2O
   note: natural substrates, generic, protein
   ids: MetaCyc RXN-15538
-  (EC 1.14.14): (S)-cis-N-methylstylopine + dioxygen + reduced [NADPH-hemoprotein reductase] = protopine + H2O + oxidized [NADPH-hemoprotein reductase] + H+
   note: natural substrates, generic, protein
   ids: MetaCyc RXN-8180
- dihydrobenzophenanthridine oxidase (EC 1.5.3.12): dihydrochelirubine + O2 + H+ = chelirubine + H2O2
   note: natural substrates
   ids: KEGG R04706; MetaCyc RXN-9275; BRENDA BR48016
- sanguinarine reductase (EC 1.3.1.107): dihydrochelirubine + NADP+ = chelirubine + NADPH + H+
   note: natural substrates
   ids: MetaCyc RXN-15514; BRENDA BR51081
- sanguinarine reductase (EC 1.3.1.107): dihydrochelirubine + NAD+ = chelirubine + NADH + H+
   note: natural substrates
   ids: MetaCyc RXN-15514_WOP; BRENDA BR51081_WOP
- dihydrobenzophenanthridine oxidase (EC 1.5.3.12): dihydromacarpine + O2 + H+ = macarpine + H2O2
   note: natural substrates
   ids: KEGG R04768; MetaCyc RXN-8183; BRENDA BR48017
-  (EC SPONTANEOUS): 6-Hydroxyprotopine <=> Dihydrosanguinarine + 2 H2O
   note: spontaneous; natural substrates
   ids: KEGG R04701; MetaCyc RXN-8181
- tetrahydroberberine oxidase (EC 1.3.3.8); dihydrobenzophenanthridine oxidase (EC 1.5.3.12): dihydrosanguinarine + O2 = sanguinarine + H2O2
   note: Also catalyzes: dihydrochelirubine + O(2) = chelirubine + H(2)O(2).  Also catalyzes: dihydromacarpine + O(2) = macarpine + H(2)O(2).  Found in higher plants.  Produces oxidized forms of the benzophenanthridine alkaloids.; natural substrates
   ids: KEGG R04703; MetaCyc 1.5.3.12-RXN; BRENDA BR1308
- sanguinarine reductase (EC 1.3.1.107): dihydrosanguinarine + NADP+ = sanguinarine + NADPH + H+
   note: natural substrates
   ids: MetaCyc RXN-9276; BRENDA BR51080
- sanguinarine reductase (EC 1.3.1.107): dihydrosanguinarine + NAD+ = sanguinarine + NADH + H+
   note: natural substrates
   ids: MetaCyc RXN-9276_WOP; BRENDA BR51080_WOP
Gene names in square brackets are Swiss-Prot proteins with that EC number.